MNXR146686: UDPgalactose pyrophosphohydrolase

Reaction: UDP-alpha-D-galactose + H2O = UMP + alpha-D-galactose 1-phosphate + 2 H(+)
Mass and charge balanced.
Compounds:
- UDP-alpha-D-galactose (MNXM1104754; chebi:66914), C15H22N2O17P2, charge -2, SMILES O=C1C=CN([C@@H]2O[C@H](COP(=O)([O-])OP(=O)([O-])O[C@H]3O[C@H](CO)[C@H](O)[C@H](O)[C@H]3O)[C@@H](O)[C@H]2O)C(=O)N1
- H2O (WATER; mnx:WATER), H2O, charge 0, SMILES [H]O[H]
- UMP (MNXM1104823; chebi:57865), C9H11N2O9P, charge -2, SMILES O=C1C=CN([C@@H]2O[C@H](COP(=O)([O-])[O-])[C@@H](O)[C@H]2O)C(=O)N1
- alpha-D-galactose 1-phosphate (MNXM1364213; chebi:58336), C6H11O9P, charge -2, SMILES O=P([O-])([O-])O[C@H]1O[C@H](CO)[C@H](O)[C@H](O)[C@H]1O
- H(+) (MNXM1; mnx:PROTON), H, charge 1, SMILES [H+]
EC numbers: 3.6.1.45 (UDP-sugar diphosphatase)

The same reaction in each source database:
- BiGG UDPGALPpp (UDPgalactose pyrophosphohydrolase): Alpha-D-Galactose 1-phosphate + 2 H+ + UMP C9H11N2O9P = H2O H2O + UDPgalactose
- ModelSEED rxn09348 (UDPgalactose pyrophosphohydrolase; UDPGALPpp): H2O + UDP-galactose = 2 H+ + UMP + D-Galactose 1-phosphate
